Ligand: ATP1B1
Organism: Homo sapiens
Protein name: Sodium/potassium-transporting ATPase subunit beta-1

Receptors in cell-cell communication lists:
1. NEGR1 (Neuronal growth regulator 1): listed by Cellinker (via LIANA), NicheNet v2